11 reactions in ModelSEED biochemistry, ordered through shared intermediates.

1. Adenosine 5'-monophosphate phosphohydrolase (rxn00132): H2O + AMP => Phosphate + Adenosine. EC 3.1.3.5; dG'0 -3.2 +/- 0.1 kcal/mol (openTECR)
2. Adenosine aminohydrolase (rxn01137): H2O + H+ + Adenosine => NH3 + Inosine. EC 3.5.4.4; dG'0 -3.5 +/- 0.6 kcal/mol (openTECR)
3. inosine:phosphate alpha-D-ribosyltransferase (rxn01358): Phosphate + Inosine <=> HYXN + Ribose 1-phosphate. EC 2.4.2.1, 2.4.2.15; dG'0 2.3 +/- 0.3 kcal/mol (openTECR)
4. hypoxanthine:NAD+ oxidoreductase (rxn01297): H2O + NAD + HYXN <=> NADH + H+ + XAN. EC 1.17.1.4
5. xanthine:NAD+ oxidoreductase (rxn01522): H2O + NAD + XAN <=> NADH + H+ + Urate. EC 1.1.1.204, 1.17.1.4
6. IMP:NAD+ oxidoreductase (rxn00834): H2O + NAD + IMP <=> NADH + H+ + XMP. EC 1.1.1.205
7. Xanthosine 5'-phosphate phosphohydrolase (rxn01961): H2O + XMP <=> Phosphate + Xanthosine. EC 3.1.3.5; dG'0 -3.4 +/- 0.6 kcal/mol (eQuilibrator)
8. Xanthosine:orthophosphate ribosyltransferase (rxn01649): Phosphate + Xanthosine <=> XAN + Ribose 1-phosphate. EC 2.4.2.-, 2.4.2.1; dG'0 2.6 +/- 0.0 kcal/mol (openTECR)
9. guanosine:phosphate alpha-D-ribosyltransferase (rxn01548): Phosphate + Guanosine <=> Guanine + Ribose 1-phosphate. EC 2.4.2.1, 2.4.2.15; dG'0 2.7 +/- 0.3 kcal/mol (openTECR)
10. Guanine aminohydrolase (rxn01225): H2O + H+ + Guanine <=> NH3 + XAN. EC 3.5.4.3
11. Guanosine 5'-monophosphate phosphohydrolase (rxn00913): H2O + GMP <=> Phosphate + Guanosine. EC 3.1.3.5

These steps belong to the MetaCyc pathway purine nucleotides degradation II (aerobic).
Classes: Purine Nucleotide Degradation; Nucleoside and Nucleotide Degradation; Degradation/Utilization/Assimilation
Contains: adenosine nucleotides degradation II; guanosine nucleotides degradation III; inosine 5'-phosphate degradation